Pathway figure: Transcription related pathways in the seminal tissues of P
Paper: Molecular Mechanism of Male Sterility Induced by 60Co γ-Rays on Plutella xylostella (Linnaeus). Shifan Li, et al. Molecules. 2023 Aug;28(15). PMC10420029, F8
Text mining of the figure suggests these Homo sapiens genes: RAN, PHAX, NMD3, OTP, ELF4, SEC13, NUP153, NUP37, NUP85, ELF2, ELF1, EIF1, EIF5B, THOC6, NUP107, NUP43, THOC7, NUP62, NUP93, PAIP1, NUP214, NUP205, NUP54, NUP188, POM121, RANBP2, EIF4B, PUF60, SNRNP27, CHERP, SLU7, MAGOH, CCDC12, RBM22, AQR, TBP, TAF9, TAF6, TAF2, TAF7, CDK7, CCNH, TAF11, TAF3, TAF4, TAF13, TAF15, TAF12, TAF10

Caption: Transcription related pathways in the seminal tissues of P. xylostella in the 200 Gy/CK group. (a) RNA transport. (b) Spliceosome. (c) Basal transcription factors. Red indicates differentially up-regulated proteins; green indicates differentially down-regulated proteins
